Type: protein
Organism: Homo sapiens

Targets:
- [this protein] up-regulates the activity of SRF by binding. PMID 14565952
- [this protein] up-regulates SRF by binding. PMID 21673106

Regulator: MRTFB
Identifier: Q9ULH7
Protein name: Myocardin-related transcription factor B